# GLUD1
Type: protein
Organism: Homo sapiens
Identifier: P00367
Protein name: Glutamate dehydrogenase 1, mitochondrial

Curated causal relations that act on it:
RIPK3 (Receptor-interacting serine/threonine-protein kinase 3) up-regulates GLUD1 by binding.
  Evidence (PMID 19632174; Homo sapiens): Rip3 directly interacts with glycogen phosphorylase (pygl), glutamate ammonia ligase (glul), and glutamate dehydrogenase 1 (glud1). Rip kinase activity is required to enhance the activities of all three enzymes both in vivo and in vitro.

EGFR (Epidermal growth factor receptor) up-regulates the activity of GLUD1 by phosphorylation at Tyr135 (SWEVIEGyRAQHSQH).
  Evidence (PMID 36516759; Homo sapiens): EGFR phosphorylates GDH1 at Y135 and contributes to GDH1 activation. Mechanistically, GDH1 is activated by EGFR through phosphorylation at tyrosine 135 and, together with RSK2, enhances the cAMP response element-binding protein (CREB) activity via CaMKIV signaling, thereby promoting metastasis.

SIRT4 (NAD-dependent protein lipoamidase sirtuin-4, mitochondrial) down-regulates the activity of GLUD1 by glycosylation.
  Evidence (PMID 16959573; Homo sapiens): We show that SIRT4 is a mitochondrial enzyme that uses NAD to ADP-ribosylate and downregulate glutamate dehydrogenase (GDH) activity.